Reaction: 2 superoxide + ubiquinone-8 + 2 H(+) = ubiquinol-8 + 2 O2
Mass and charge balanced.
Compounds:
- superoxide (MNXM1107906; chebi:18421), O2, charge -1, SMILES [O][O-]
- ubiquinone-8 (MNXM1368798; chebi:61683), C49H74O4, charge 0, SMILES COC1=C(OC)C(=O)C(C/C=C(\C)CC/C=C(\C)CC/C=C(\C)CC/C=C(\C)CC/C=C(\C)CC/C=C(\C)CC/C=C(\C)CCC=C(C)C)=C(C)C1=O
- H(+) (MNXM1; mnx:PROTON), H, charge 1, SMILES [H+]
- ubiquinol-8 (MNXM191; chebi:61682), C49H76O4, charge 0, SMILES COC1=C(O)C(C)=C(C/C=C(\C)CC/C=C(\C)CC/C=C(\C)CC/C=C(\C)CC/C=C(\C)CC/C=C(\C)CC/C=C(\C)CCC=C(C)C)C(O)=C1OC
- O2 (MNXM735438; chebi:15379), O2, charge 0, SMILES O=O

The same reaction in each source database:
- BiGG: 2 H+ + 2 Superoxide anion + Ubiquinone-8 = 2 O2 O2 + Ubiquinol-8
- Rhea: ubiquinol-8 + 2 O2 = 2 superoxide + ubiquinone-8 + 2 H(+)
- ModelSEED: 2 O2 + Ubiquinol-8 = 2 H+ + 2 O2- + Ubiquinone-8

Names: Quinol monooxygenase (Ubiquinol-8); quinol monooxygenase (Ubiquinol-8); QMO2

Source identifiers: BiGG QMO2, Rhea 29175, ModelSEED rxn09219
MetaNetX MNXR191178
